Relations of Homo sapiens PADI3 in Comparative Toxicogenomics Database, through Pathway Commons
This database curates links between chemicals and genes. Its gene-to-gene pairs are inferred by rule, often only because both genes are linked to the same chemical, so the cited papers may not show a direct effect.

PADI3 has its expression controlled by EGF [PMID 24758408]; NOG [PMID 27188386].
PADI3 is affected by 17beta-estradiol [PMID 19619570, 21185374, 24758408, 31614463]; 2,3,7,8-tetrachlorodibenzodioxine [PMID 19619570]; Resveratrol [PMID 23557933]; Yessotoxin [PMID 30679557]; aflatoxin B1 [PMID 27153756]; benzo[a]pyrene [PMID 27901495, 32234424]; bis(2-ethylhexyl) phthalate [PMID 31163220]; cadmium atom [PMID 35301059]; cadmium dichloride [PMID 26472689]; calcitriol [PMID 16002434]; carbamazepine [PMID 25979313]; cisplatin [PMID 27392435]; dorsomorphin [PMID 27188386]; formaldehyde [PMID 28937961]; ivermectin [PMID 32959892]; nickel atom [PMID 24768652]; pentanal [PMID 26079696]; phenylmercury acetate [PMID 26272509, 27188386]; propanal [PMID 26079696]; silicon dioxide [PMID 25895662]; sodium arsenite [PMID 34032870, 37682722]; temozolomide [PMID 31758290]; valproic acid [PMID 25979313, 28001369, 29154799].